Functions of Hepatitis B Virus Encoding Proteins: Viral Persistence and Liver Pathogenesis
The Functions of Hepatitis B Virus Encoding Proteins: Viral Persistence and Liver Pathogenesis. Fenglin Zhao, et al. Front Immunol. 2021;12:691766. PMC8387624, F5

Regulatory models of HBx and lncRNAs involved in liver pathogenesis. The mechanisms involved in HBx and lncRNAs are related to epigenetic modulation, Vimentin, miR-122, Wnt/β-catenin signaling pathway, p18, miR-539 and p27, which cause elevated HBV transcription and replication, EMT, diminished p53, cccDNA stability, cell growth, anti-apoptosis and eventually HCC.

Possible Homo sapiens genes, matched automatically to the figure's text: CDK2, CTNNB1, UCA1, EZH2, DLEU2, HULC, STAT3, APOBEC3B
Possible Mus musculus genes, matched automatically to the figure's text: Cdk2, Ctnnb1, Ezh2, Dleu2, Stat3
